Pathway figure: Integrated analysis of metabolic pathways of differential proteins and genes
Paper: Integrating Transcriptomic and Proteomic Data: IL‐27B as a Key Protein in the Development of Septic Cardiomyopathy—A Retrospective Study. Yifeng Mao, et al. Immun Inflamm Dis. 2025 May;13(5). PMC12093348, F5
Text mining of the figure suggests these Homo sapiens genes: SELPLG, ERVK-1, LRPAP1, SGMS2, TNFSF13B

Caption: Integrated analysis of metabolic pathways of differential proteins and genes.as genes. As shown in the figure, CNTFR and IL‐27B are involved in the IL‐6/IL‐12‐like signaling pathway
